MNXR144051: RXN-7667.c

Reaction: UDP (MNXM1102128) + (1,4-alpha-D-glucosyl)n-glucosyl glucogenin (MNXM13467) + H(+) (MNXM1) = UDP-alpha-D-glucose (MNXM1364019) + alpha-D-glucosyl-L-tyrosyl residue (MNXM8658)
Mass and charge balanced.
Compounds:
- UDP (MNXM1102128; chebi:58223), C9H11N2O12P2, charge -3, SMILES O=C1C=CN([C@@H]2O[C@H](COP(=O)([O-])OP(=O)([O-])[O-])[C@@H](O)[C@H]2O)C(=O)N1
- (1,4-alpha-D-glucosyl)n-glucosyl glucogenin (MNXM13467; metacycM:CPD-7010), C21H29NO12*2, charge 0, SMILES [*]N[C@@H](CC1=CC=C(O[C@H]2O[C@H](CO)[C@@H](O[C@H]3O[C@H](CO)[C@@H](O)[C@H](O)[C@H]3O)[C@H](O)[C@H]2O)C=C1)C([*])=O
- H(+) (MNXM1; mnx:PROTON), H, charge 1, SMILES [H+]
- UDP-alpha-D-glucose (MNXM1364019; chebi:58885), C15H22N2O17P2, charge -2, SMILES O=C1C=CN([C@@H]2O[C@H](COP(=O)([O-])OP(=O)([O-])O[C@H]3O[C@H](CO)[C@@H](O)[C@H](O)[C@H]3O)[C@@H](O)[C@H]2O)C(=O)N1
- alpha-D-glucosyl-L-tyrosyl residue (MNXM8658; chebi:140573), C15H19NO7*2, charge 0, SMILES [*]N[C@@H](CC1=CC=C(O[C@H]2O[C@H](CO)[C@@H](O)[C@H](O)[C@H]2O)C=C1)C([*])=O
EC numbers: 2.4.1.186 (glycogenin glucosyltransferase)

The same reaction in each source database:
- MetaCyc RXN-7667: UDP-alpha-D-glucose + an alpha-D-glucosyl-[glycogenin] => (1,4-alpha-D-glucosyl)n-glucosyl glucogenin + UDP + H+
- ModelSEED rxn24364 (RXN-7667.c): GLUCOSYL-GLYCOGENIN + UDP-GLUCOSE = UDP + (1,4-alpha-D-glucosyl)n-glucosyl glucogenin
- ModelSEED rxn38421 (RXN-7667.e): GLUCOSYL-GLYCOGENIN + UDP-GLUCOSE = UDP + (1,4-alpha-D-glucosyl)n-glucosyl glucogenin
- ModelSEED rxn38422 (RXN-7667.g): GLUCOSYL-GLYCOGENIN + UDP-GLUCOSE = UDP + (1,4-alpha-D-glucosyl)n-glucosyl glucogenin
- ModelSEED rxn38423 (RXN-7667.w): GLUCOSYL-GLYCOGENIN + UDP-GLUCOSE = UDP + (1,4-alpha-D-glucosyl)n-glucosyl glucogenin
- ModelSEED rxn45282: UDP-glucose + GLUCOSYL-GLYCOGENIN = UDP + (1,4-alpha-D-glucosyl)n-glucosyl glucogenin
